Pathway: glycerophospholipid metabolism
Organism: Chlorobium phaeobacteroides (strain BS1)

Class: Membrane lipid metabolism

Member: Glycerol-3-phosphate dehydrogenase [NAD(P)+], gene gpsA (Cphamn1_2442), UniProt B3EPU7, EC 1.1.1.94
  dihydroxyacetone phosphate + NADH + H(+) => sn-glycerol 3-phosphate + NAD(+) [RHEA:11092]
  dihydroxyacetone phosphate + NADPH + H(+) => sn-glycerol 3-phosphate + NADP(+) [RHEA:11096]
  Location: Cytoplasm
  Evidence for the pathway: by sequence model
